CPA2 (SGD:S000003870)
GO-CAM causal activity model. Organism: Saccharomyces cerevisiae S288C.

Annotated activities:
- CPA2 acts in L-arginine biosynthetic process [PMID 8626695]
Other statements:
- CPA2 (contributes to carbamoyl-phosphate synthase (glutamine-hydrolyzing) activity) [PMID 8626695]
- CPA2 (part of carbamoyl-phosphate synthase complex) [PMID 206535]
- carbamoyl-phosphate synthase (glutamine-hydrolyzing) activity